Glycolysis in Bacteroides fragilis (strain YCH46)

Class: Carbohydrate degradation

Sub-pathway: D-glyceraldehyde 3-phosphate and glycerone phosphate from D-glucose
Step 2 of 4: Glucose-6-phosphate isomerase, gene pgi (BF3812), UniProt Q64PM7, EC 5.3.1.9
  alpha-D-glucose 6-phosphate = beta-D-fructose 6-phosphate [RHEA:11816]
  Location: Cytoplasm
  Function: Catalyzes the reversible isomerization of glucose-6-phosphate to fructose-6-phosphate.
  Evidence for the pathway: by sequence model

Sub-pathway: D-glyceraldehyde 3-phosphate from glycerone phosphate
Step 1 of 1: Triosephosphate isomerase, gene tpiA (BF3956), UniProt Q64P83, EC 5.3.1.1
  D-glyceraldehyde 3-phosphate = dihydroxyacetone phosphate [RHEA:18585]
  Location: Cytoplasm
  Function: Involved in the gluconeogenesis. Catalyzes stereospecifically the conversion of dihydroxyacetone phosphate (DHAP) to D-glyceraldehyde-3-phosphate (G3P).
  Evidence for the pathway: by sequence model

Sub-pathway: pyruvate from D-glyceraldehyde 3-phosphate
Step 1 of 5: Glyceraldehyde-3-phosphate dehydrogenase, gene gap (BF0967), UniProt Q59199, EC 1.2.1.12
  D-glyceraldehyde 3-phosphate + phosphate + NAD(+) = (2R)-3-phospho-glyceroyl phosphate + NADH + H(+) [RHEA:10300]
  Location: Cytoplasm
  Function: Catalyzes the oxidative phosphorylation of glyceraldehyde 3-phosphate (G3P) to 1,3-bisphosphoglycerate (BPG) using the cofactor NAD. The first reaction step involves the formation of a hemiacetal intermediate between G3P and a cysteine residue, and this hemiacetal intermediate is then oxidized to a thioester, with concomitant reduction of NAD to NADH. The reduced NADH is then exchanged with the second NAD, and the thioester is attacked by a nucleophilic inorganic phosphate to produce BPG.
  Evidence for the pathway: curator inference
Step 3 of 5: 2,3-bisphosphoglycerate-dependent phosphoglycerate mutase, gene gpmA (BF3252), UniProt Q64R85, EC 5.4.2.11
  (2R)-2-phosphoglycerate = (2R)-3-phosphoglycerate [RHEA:15901]
  Function: Catalyzes the interconversion of 2-phosphoglycerate and 3-phosphoglycerate.
  Evidence for the pathway: by sequence model
Step 3 of 5: 2,3-bisphosphoglycerate-independent phosphoglycerate mutase, gene gpmI (BF0292), UniProt Q64ZN5, EC 5.4.2.12
  (2R)-2-phosphoglycerate = (2R)-3-phosphoglycerate [RHEA:15901]
  Cofactors: Mn(2+)
  Function: Catalyzes the interconversion of 2-phosphoglycerate and 3-phosphoglycerate.
  Evidence for the pathway: by sequence model
Step 4 of 5: Enolase, gene eno (BF1188), UniProt Q8KNX9, EC 4.2.1.11
  (2R)-2-phosphoglycerate = phosphoenolpyruvate + H2O [RHEA:10164]
  Cofactors: Mg(2+)
  Location: Cytoplasm. Secreted. Cell surface
  Evidence for the pathway: by sequence model
